Organisms with evidence: Bacillus spizizenii str. W23, Staphylococcus aureus, Escherichia coli str. K-12 substr. MG1655, Bacillus subtilis subsp. subtilis str. 168
Source: MetaCyc

Reaction steps:
1. UDP-N-acetyl-α-D-glucosamine <=> UDP-N-acetyl-α-D-mannosamine (EC 5.1.3.14)
   enzyme: UDP-N-acetylglucosamine 2-epimerase [Bacillus subtilis], encoded by mnaA (B7ZDM2)
   enzyme: UDP-N-acetyl glucosamine 2-epimerase [Staphylococcus aureus], encoded by mnaA (Q9REV4); inhibited by a tunicamycin
   enzyme: UDP-N-acetylglucosamine 2-epimerase [Escherichia coli], encoded by wecB (b3786); activated by UDP-N-acetyl-α-D-glucosamine; located in cytosol
   enzyme: UDP-N-acetylglucosamine 2-epimerase [Bacillus subtilis], encoded by mnaA (BSU35660); located in cytosol
2. UDP-N-acetyl-α-D-mannosamine + 2 NAD+ + H2O => UDP-N-acetyl-α-D-mannosaminuronate + 2 NADH + 3 H+ (EC 1.1.1.336)
   enzyme: UDP-N-acetyl-D-mannosamine dehydrogenase [Escherichia coli], encoded by wecC (b3787); activated by ammonium, K+; located in cytosol

Genes (3): mnaA, wecB, wecC

This is the pathway UDP-N-acetyl-α-D-mannosaminouronate biosynthesis

Identifier: PWY-7335
Synonyms: UDP-N-acetyl-α-D-mannosaminouronate biosynthesis
Pathway class: UDP-sugar Biosynthesis
Part of: superpathway of UDP-N-acetylglucosamine-derived O-antigen building blocks biosynthesis; superpathway of enterobacterial common antigen biosynthesis
Linked pathways: UDP-N-acetyl-α-D-mannosamine -> UDP-N-acetyl-α-D-mannosamine biosynthesis; UDP-N-acetyl-α-D-mannosaminuronate -> enterobacterial common antigen biosynthesis
Expected taxonomic range: Bacteria
